Organism: Escherichia coli O9:H4 (strain HS)

Sub-pathway: precorrin-2 from uroporphyrinogen III
Step 1 of 1: Siroheme synthase, gene cysG (EcHS_A3564), UniProt A8A5H5, EC 2.1.1.107, 1.3.1.76, 4.99.1.4
  uroporphyrinogen III + 2 S-adenosyl-L-methionine = precorrin-2 + 2 S-adenosyl-L-homocysteine + H(+) [RHEA:32459]
  precorrin-2 + NAD(+) = sirohydrochlorin + NADH + 2 H(+) [RHEA:15613]
  siroheme + 2 H(+) = sirohydrochlorin + Fe(2+) [RHEA:24360]
  Function: Multifunctional enzyme that catalyzes the SAM-dependent methylations of uroporphyrinogen III at position C-2 and C-7 to form precorrin-2 via precorrin-1. Then it catalyzes the NAD-dependent ring dehydrogenation of precorrin-2 to yield sirohydrochlorin. Finally, it catalyzes the ferrochelation of sirohydrochlorin to yield siroheme.
  Evidence for the pathway: by sequence model

Sub-pathway: sirohydrochlorin from precorrin-2
Step 1 of 1: Siroheme synthase, gene cysG (EcHS_A3564), UniProt A8A5H5, EC 2.1.1.107, 1.3.1.76, 4.99.1.4
  uroporphyrinogen III + 2 S-adenosyl-L-methionine = precorrin-2 + 2 S-adenosyl-L-homocysteine + H(+) [RHEA:32459]
  precorrin-2 + NAD(+) = sirohydrochlorin + NADH + 2 H(+) [RHEA:15613]
  siroheme + 2 H(+) = sirohydrochlorin + Fe(2+) [RHEA:24360]
  Function: Multifunctional enzyme that catalyzes the SAM-dependent methylations of uroporphyrinogen III at position C-2 and C-7 to form precorrin-2 via precorrin-1. Then it catalyzes the NAD-dependent ring dehydrogenation of precorrin-2 to yield sirohydrochlorin. Finally, it catalyzes the ferrochelation of sirohydrochlorin to yield siroheme.
  Evidence for the pathway: by sequence model

Sub-pathway: siroheme from sirohydrochlorin
Step 1 of 1: Siroheme synthase, gene cysG (EcHS_A3564), UniProt A8A5H5, EC 2.1.1.107, 1.3.1.76, 4.99.1.4
  uroporphyrinogen III + 2 S-adenosyl-L-methionine = precorrin-2 + 2 S-adenosyl-L-homocysteine + H(+) [RHEA:32459]
  precorrin-2 + NAD(+) = sirohydrochlorin + NADH + 2 H(+) [RHEA:15613]
  siroheme + 2 H(+) = sirohydrochlorin + Fe(2+) [RHEA:24360]
  Function: Multifunctional enzyme that catalyzes the SAM-dependent methylations of uroporphyrinogen III at position C-2 and C-7 to form precorrin-2 via precorrin-1. Then it catalyzes the NAD-dependent ring dehydrogenation of precorrin-2 to yield sirohydrochlorin. Finally, it catalyzes the ferrochelation of sirohydrochlorin to yield siroheme.
  Evidence for the pathway: by sequence model

Pathway: siroheme biosynthesis (porphyrin-containing compound metabolism) in Escherichia coli O9:H4 (strain HS).
